MNXR204231: reaction in the MetaNetX namespace

Reaction: Apocarboxlase (no lys residue) (MNXM1563912) + biocytin (MNXM2981) = Holocarboxylase (biotin covalent bound to Lys residue of apoC) (MNXM1563914) + H2O (WATER)
Mass and charge balanced.
Compounds:
- Apocarboxlase (no lys residue) (MNXM1563912; vmhM:apoC), CHNO*2, charge 0, SMILES [*]NC([*])=O
- biocytin (MNXM2981; chebi:195545), C16H28N4O4S, charge 0, SMILES [NH3+][C@@H](CCCCNC(=O)CCCC[C@@H]1SC[C@@H]2NC(=O)N[C@@H]21)C(=O)[O-]
- Holocarboxylase (biotin covalent bound to Lys residue of apoC) (MNXM1563914; vmhM:apoC_Lys_btn), C17H27N5O4S*2, charge 0, SMILES [*]NC(=O)[C@H](CCCCNC(=O)CCCC[C@@H]1SCC2NC(=O)NC21)NC([*])=O
- H2O (WATER; mnx:WATER), H2O, charge 0, SMILES [H]O[H]

The same reaction in each source database:
- VMH APOC_LYS_BTNP: Water + Holocarboxylase (biotin covalent bound to Lys residue of apoC) => Apocarboxlase (no lys residue) + Biocytin
- VMH APOC_LYS_BTNPm: Water + Holocarboxylase (biotin covalent bound to Lys residue of apoC) => Apocarboxlase (no lys residue) + Biocytin
